Drug: Dodder seed
KEGG drug D09169
Also called: Cuscuta seed

[Properties]
Source: Cuscuta chinensis, Cuscuta japonica

[Efficacy]
Analeptic

[Classification]
Risk category of Japanese OTC drugs > Second-class OTC drugs > Crude drugs > Dodder seed
Risk category of Japanese OTC drugs > Third-class OTC drugs > Crude drugs > Dodder seed
Crude drugs > Dicot plants: asterids > Convolvulaceae (morning-glory family)

[Comment]
Convolvulaceae (morning-glory family) Cuscuta seed

[Cross-references]
PubChem: 96025849
